Organism: Homo sapiens
Category: Metabolite Pathway / Metabolic

## Proteins
Solute carrier organic anion transporter family member 1B1 (SLCO1B1, Q9Y6L6)

## Compounds and other labels in the diagram
Liver

## Description
Cantharidin is a drug that is not metabolized by the human body as determined by current research and biotransformer analysis. Cantharidin passes through the liver and is then excreted from the body mainly through the kidney.

## References
PMID 29126136, PMID 10358072, PMID 10601278, PMID 10644574

Pathway: Cantharidin Drug Metabolism (SMP0130711, PW132379)